Gria2 (MGI:MGI:95809)
Organism: Mus musculus
Type: Gene Ontology causal activity model

Annotated activities:
- Gria2 has extracellularly glutamate-gated ion channel activity [PMID 14687553]
- Gria2 has glutamate-gated receptor activity [PMID 14687553]
- Gria2 acts causally upstream of or within chemical synaptic transmission [PMID 14687553]
- Gria2 has protein binding [PMID 29276473]
- Gria2 has protein binding; input Dlg4 [PMID 15883194]
- Gria2 has protein binding; input Gria4 [PMID 15883194]
- Gria2 has protein binding; input Olfm2 [PMID 25218043]
- Gria2 has protein binding; input Gria3 [PMID 14687553]
- Gria2 has protein binding; input Als2 [PMID 17093100]
Other statements:
- Gria2 (located in endoplasmic reticulum (part of cerebellum)) [PMID 16814779]
- Gria2 (located in membrane (part of brainstem)) [PMID 18190519]
- Gria2 (located in membrane (part of cerebral cortex; part of CNS neuron (sensu Vertebrata))) [PMID 17093100]
- Gria2 (located in membrane (part of diencephalon)) [PMID 18190519]
- Gria2 (located in membrane) [PMID 14687553]
- Gria2 (located in plasma membrane) [PMID 29276473]
- Gria2 (located in postsynaptic membrane (part of hippocampus stratum radiatum)) [PMID 19063943]
- Gria2 (located in synapse (part of hippocampus)) [PMID 22632720]
- Gria2 (located in synaptic membrane) [PMID 25218043]
- Gria2 (located in synaptic vesicle (part of corpus striatum)) [PMID 20418887]
- Gria2 (part of AMPA glutamate receptor complex (part of brain)) [PMID 15883194]
- Gria2 (part of AMPA glutamate receptor complex) [PMID 22632720]